VPS15 (SGD:S000000301)
Organism: Saccharomyces cerevisiae S288C
Type: Gene Ontology causal activity model

Annotated activities:
- VPS15 acts in vacuole inheritance [mutant phenotype: PMID 1493335]
- VPS15 acts in protein retention in Golgi apparatus [mutant phenotype: PMID 8649377]
- VPS15 acts in protein targeting to vacuole [mutant phenotype: PMID 7721937]
- VPS15 acts in macroautophagy (part of cellular response to potassium ion starvation) [mutant phenotype: PMID 32788210]
- VPS15 acts in pexophagy [mutant phenotype: PMID 21121900]
- VPS15 acts in late endosome to vacuole transport [mutant phenotype: PMID 11157979]
- VPS15 acts in positive regulation of transcription elongation by RNA polymerase II [mutant phenotype: PMID 23335340]
- VPS15 acts in macroautophagy [mutant phenotype: PMID 11157979]
- VPS15 has protein serine/threonine kinase activity; input VPS15 [direct assay: PMID 7989323]
- VPS15 has ubiquitin binding [direct assay: PMID 21070969]
Other statements:
- VPS15 (located in fungal-type vacuole membrane) [high throughput direct assay: PMID 26928762]
- VPS15 (located in mitochondrion) [high throughput direct assay: PMID 16823961]
- VPS15 (located in nucleus-vacuole junction) [direct assay: PMID 23335340]
- VPS15 (located in vacuole-isolation membrane contact site) [direct assay: PMID 23549786]
- VPS15 (part of phosphatidylinositol 3-kinase complex, class III, type I) [direct assay: PMID 11157979]
- VPS15 (part of phosphatidylinositol 3-kinase complex, class III, type II) [direct assay: PMID 11157979]